TSLP signaling pathway
Bos taurus pathway, WikiPathways WP3191
This pathway was inferred from Homo sapiens pathway WP2203 with a 96.0% conversion rate.
Classified as: cytokine mediated signaling pathway; interleukin-2 family mediated signaling pathway; Jak-Stat signaling pathway

Thymic stromal lymphopoietin (TSLP) is an IL-7-like cytokine involved in regulation of a broad spectrum of biological processes. The TSLP receptor complex consists of the IL-7 receptor alpha subunit and its unique TSLPR subunit (gene symbol CRLF2). TSLP can be secreted by epithelial cells upon pathogen stimulation. TSLP can also activate dendritic cells, CD4+ T cells and CD8+ T cells. TSLP not only activate the JAK/STAT pathway but also induce phosphorylation of other signaling molecules including PI3K/Akt, ERK1/2 and JNKs. Aberrant TSLP signaling is implicated in a number of the development of diseases, including asthma, atopic dermatitis, eosinophilic eosophagitis and acute lymphoid leukemia. 
Description source: NetPath

How the pathway is wired (the order is not curated; it follows the arrows of the diagram):
1. IL7R leads to JAK1 {Y1035, Y1034}
2. IL7R leads to STAT5B {Y699} + STAT5A {Y694}
3. JAK1 {Y1035, Y1034} -- JAK2 {Y570, Y1008, Y1007} + MAP2K1 {S218, S222} + STAT1 {Y701}
4. STAT5B {Y699} leads to STAT5B {Y699} (dashed line)
5. CRLF2 (LOC529792) leads to JAK2 {Y570, Y1008, Y1007}
6. CRLF2 (LOC529792) leads to BIKBA (NFKBIA) {P} + (TEC {Y519}, SRC {Y419}, YES1 {Y426}, LCK {Y394}, BTK {Y551}, FES {Y713}, HCK {T412, Y411}, FYN {Y420}, LYN {Y397}) + MAPK14 {Y182, T180} + MAPK8 {Y185, T183} + PTPN11 {Y542} (dashed line)
7. PI4K2A {P} stimulates PIK3CA {P}
8. PIK3CA {P} stimulates AKT1 {P}
9. AKT1 {P} stimulates MTOR
10. MTOR stimulates RPS6 {P}
11. MTOR stimulates EIF4EBP1 {P}
12. PTPN11 {Y542} leads to GAB2 {P}
13. (TEC {Y519}, SRC {Y419}, YES1 {Y426}, LCK {Y394}, BTK {Y551}, FES {Y713}, HCK {T412, Y411}, FYN {Y420}, LYN {Y397}) leads to Cell proliferation (dashed line)
14. PI3K leads to AKT1 {T308, S473} (dashed line)
15. PI3K leads to MAPK1 {Y187, T185} (dashed line)
16. AKT1 {T308, S473} leads to MTORC1 (dashed line)
17. MTORC1 leads to EIF4EBP1 {T70} (dashed line)
18. MTORC1 leads to RPS6 {S236} (dashed line)
19. EIF4EBP1 {T70} -- RPS6 {S236} + Proliferation of pre-ALL cells
20. MAP2K2 {S226} leads to MAPK1 {Y187, T185} (dashed line)
21. STAT3 {Y705, S727} leads to STAT3 {Y705, S727} (dashed line)
22. STAT3 {Y705, S727} -> CCL11 RNA (transcription/translation)
23. STAT3 {Y705, S727} -> CXCL8 RNA (transcription/translation) (this step -> IL6 RNA (transcription/translation); this step -> MYC RNA (transcription/translation))
24. STAT5A {Y694} leads to STAT5A {Y694} (dashed line)
25. STAT5A {Y694} -> IL2RA RNA (transcription/translation)
26. STAT5A {Y694} -> CISH RNA (transcription/translation)
27. STAT5A {Y694} leads to Proliferation of pre-ALL cells (dashed line)
28. RELA <-> NFKB2 (also taking part, side not shown in the drawing: NFKB1, RELB; with BIKBA (NFKBIA) {P})
29. RELA leads to RELA (dashed line)
30. NFKB2 leads to NFKB2 (dashed line)
31. NFKB1 leads to RELB
32. NFKB1 leads to NFKB1 (dashed line)
33. RELB leads to RELB (dashed line)
34. RELB -> TNFSF4 RNA (transcription/translation)
35. TNFSF4 RNA leads to Dentritic cell-mediated Th2 response (dashed line)
36. Dentritic cell-mediated Th2 response leads to Airway inflammatory response (dashed line)
37. MAPK3 {T202, Y204, T207} -- MAPK9 {T183, Y185} + Survival and chemotaxis of eosinophils (with MAPK14 {Y182, T180})
38. Survival and chemotaxis of eosinophils leads to Airway inflammatory response (dashed line)

Also drawn, without a connecting line: SRC {Y419}; YES1 {Y426}; LCK {Y394}; LYN {Y397}; FYN {Y420}; HCK {T412, Y411}; FES {Y713}; TEC {Y519}; BTK {Y551}

Members (47): MAP2K2, MAPK3, TSLP, LOC529792, STAT1, STAT3, STAT4, PIK3CA, AKT1, MAPK1, MTOR, RPS6, PTPN11, JAK2, JAK1, IL7R, MAP2K1, MAPK14, EIF4EBP1, NFKBIA, RELB, RELA, NFKB1, NFKB2, MAPK8, TEC, PI4K2A, GAB2, STAT6, SRC, STAT5B, STAT5A, CCL11, MAPK9, MYC, CXCL8, IL2RA, IL6, CISH, TNFSF4, YES1, LCK, BTK, FES, HCK, FYN, LYN

Diagram labels: Thymic stromal lymphopoietin Signaling Pathway; Protein; Cell proliferation Anti-apoptosis Dentritic cell migration Invasion of trophoblasts Airway inflammatory response